DSF-27 compound
Mus musculus, Comparative Toxicogenomics Database, MeSH C588213

DSF-27 compound results in increased expression of:
- Pias3 (PMID 24486434)

Effects on cell and tissue processes:
- DSF-27 compound affects negative regulation of inflammatory response, in Microglia, Cell Line (PMID 24486434)
- DSF-27 compound affects negative regulation of lipopolysaccharide-mediated signaling pathway, in Microglia, Cell Line (PMID 24486434)
- DSF-27 compound inhibits the reaction [Lipopolysaccharides affects positive regulation of activation of Janus kinase activity], in Microglia, Cell Line (PMID 24486434)
- DSF-27 compound inhibits the reaction [[Lipopolysaccharides results in increased activity of SYK protein] which affects positive regulation of inflammatory response], in Microglia, Cell Line (PMID 24486434)
- DSF-27 compound inhibits the reaction [[Lipopolysaccharides results in increased activity of SYK protein] which affects positive regulation of NIK/NF-kappaB signaling], in Microglia, Cell Line (PMID 24486434)
- DSF-27 compound inhibits the reaction [[Lipopolysaccharides results in increased activity of SYK protein] which affects positive regulation of protein kinase B signaling], in Microglia, Cell Line (PMID 24486434)
- DSF-27 compound inhibits the reaction [Lipopolysaccharides affects positive regulation of tyrosine phosphorylation of STAT protein], in Microglia, Cell Line (PMID 24486434)
- DSF-27 compound affects regulation of MAPK cascade, in Microglia, Cell Line (PMID 24486434)
